Enzyme: bacterial leucyl aminopeptidase
EC 3.4.11.10
Class: Hydrolases > Acting on peptide bonds (peptidases) > Aminopeptidases
Also called: Aeromonas proteolytica aminopeptidase

Reaction
* Release of an N-terminal amino acid, preferentially leucine, but not glutamic or aspartic acids

Comment
* A zinc enzyme. Forms of the enzyme have been isolated from Aeromonas proteolytica, Escherichia coli and Streptococcus thermophilus. Examples are known from peptidase families M17 and M28 (of leucyl aminopeptidase and aminopeptidase Y, respectively)

Orthologs
* aminopeptidase YwaD (ywaD, K19701)
* bacterial leucyl aminopeptidase (K05994)

History
* EC 3.4.11.10 created 1972

References
* Prescott JM and Wilkes SH. Aeromonas aminopeptidase: purification and some general properties. Arch Biochem Biophys 117:328-36 (1966) PMID:4961737
* Dick AJ et al. A ribosomal-bound aminopeptidase in Escherichia coli B: purification and properties. Can J Biochem 48:1181-8 (1970) PMID:4920230
* Rabier D and Desmazeaud MJ. [Inventory of different intracellular peptidase activities in Streptococcus thermophilus. Purification and properties of a dipeptide hydrolase and an aminopeptidase] Biochimie 55:389-404 (1973) PMID:4749719
